Cir1 (MGI:MGI:1914185)
GO-CAM causal activity model. Organism: Mus musculus.

Annotated activities:
- Cirsr has histone deacetylase binding [sequence orthology: GO_REF:0000008]
- Cirsr acts causally upstream of or within negative regulation of DNA-templated transcription [sequence orthology: PMID 11591653]
- Cirsr acts causally upstream of or within negative regulation of transcription by RNA polymerase II [sequence orthology: GO_REF:0000008]
Other statements:
- Cirsr (located in nuclear speck) [sequence orthology: PMID 15652350]
- Cirsr (located in nucleus) [sequence orthology: GO_REF:0000008]